# 5,6beta-Epoxy-5beta-cholestane
KEGG compound C05417

[Properties]
  Formula: C27H46O
  Exact mass: 386.3549
  Mol weight: 386.65

[Reactions]
  5-Cholestene + Oxygen + NADPH + H+ <=> 5,6beta-Epoxy-5beta-cholestane + NADP+ + H2O (R04789, EC 1.14.13.-)
  5,6beta-Epoxy-5beta-cholestane + H2O <=> 5alpha-Cholestan-5alpha,6beta-diol (R04791, EC 3.3.2.-)

[Cross-references]
  PubChem: 7782
  ChEBI: 28033
  J-GLOBAL: J2.755.870D
